Ortholog: dTDP-3-amino-3,4,6-trideoxy-alpha-D-glucose transaminase
KEGG ortholog K13310
Symbol: desV, eryCI
EC: 2.6.1.106

## Reactions catalysed
  dTDP-3-oxo-4,6-dideoxy-D-glucose + L-Glutamate <=> dTDP-3-amino-3,4,6-trideoxy-D-glucose + 2-Oxoglutarate (R06426)

## Pathways
  Polyketide sugar unit biosynthesis (map00523)
  Metabolic pathways (map01100)
  Biosynthesis of secondary metabolites (map01110)
  Biosynthesis of nucleotide sugars (map01250)

## Modules
  dTDP-D-desosamine biosynthesis (M00797)

## Functional classification
  Enzymes > 2. Transferases > 2.6  Transferring nitrogenous groups > 2.6.1  Transaminases > 2.6.1.106  dTDP-3-amino-3,4,6-trideoxy-alpha-D-glucose transaminase

## References
  Burgie ES et al. Molecular architecture of DesV from Streptomyces venezuelae: a PLP-dependent transaminase involved in the biosynthesis of the unusual sugar desosamine. Protein Sci 16:887-96 (2007) doi:10.1110/ps.062711007
  Szu PH et al. Biosynthesis of TDP-D-desosamine: identification of a strategy for C4 deoxygenation. Angew Chem Int Ed Engl 44:6742-6 (2005) doi:10.1002/anie.200501998
  Xue Y et al. A gene cluster for macrolide antibiotic biosynthesis in Streptomyces venezuelae: architecture of metabolic diversity. Proc Natl Acad Sci U S A 95:12111-6 (1998) PMID:9770448
